Reaction: (24S)-hydroxycholesterol + a reduced flavin + O2 = (24S)-7alpha-dihydroxycholesterol + an oxidized flavin + H2O
Not balanced or not checked.

The same reaction in each source database:
- MetaCyc: (24S)-24-hydroxycholesterol + a reduced [NADPH-hemoprotein reductase] + dioxygen => (24S)-cholest-5-ene-3beta,7alpha,24-triol + an oxidized [NADPH-hemoprotein reductase] + H2O

Names: 24-hydroxycholesterol 7alpha-hydroxylase
EC numbers: 1.14.14.26 (24-hydroxycholesterol 7alpha-hydroxylase)
Source identifiers: MetaCyc 1.14.13.99-RXN
MetaNetX MNXR114938
